Compound: Toluene-cis-dihydrodiol
KEGG compound C04592
Also called: (1S,2R)-3-Methylcyclohexa-3,5-diene-1,2-diol

[Properties]
  Formula: C7H10O2
  Exact mass: 126.0681
  Mol weight: 126.15

[Reactions]
  Toluene + Oxygen + NADH + H+ <=> Toluene-cis-dihydrodiol + NAD+ (R03559, EC 1.14.12.11)
  Toluene-cis-dihydrodiol + NAD+ <=> 2,3-Dihydroxytoluene + NADH + H+ (R04088, EC 1.3.1.19)

[Pathways]
  Toluene degradation (map00623)
  Metabolic pathways (map01100)
  Microbial metabolism in diverse environments (map01120)
  Degradation of aromatic compounds (map01220)

[Modules]
  Benzene/toluene degradation, benzene => catechol / toluene => 3-methylcatechol (M00547)

[Cross-references]
  PubChem: 7190
  ChEBI: 15565
  NIKKAJI: J463.417I
